Possible Homo sapiens genes, matched automatically to the figure's text: RPE, ASS1, AGER, MOK, NFKB1, CASP3, CCNE1

Caption: Aβ protein inhibited cell proliferation and activated apoptosis of RPE cells via the RAGE/NF-κB signaling pathway. Aβ protein could down-regulate the mRNA expression of CCNE to hinder the cell cycle, and activate CASP3 to enhance the apoptosis by the decrease of the RAGE/NF-κB activities.
Paper: Effect of Aβ protein on inhibiting proliferation and promoting apoptosis of retinal pigment epithelial cells. Zi Ye, et al. Int J Ophthalmol. 2018;11(6):929-934. PMC6010384, F4
Pathway figure: Effect of AB protein on inhibiting proliferation and promoting apoptosis of retinal pigment epithelial cells
